A mathematical model


Rules and equations
- d(Vm)/dt = (-1) * 1 / Cm * (I_Na + I_Ltype + I_VDDR + I_kv11 + I_ERG + I_BK + I_CaCl + I_NSCC + I_bk + J_PMCA * 2 * 1000000 * 1000000 * F * V_cyto)
- d(Ca_i)/dt = fc * (((-1) * I_Ltype + (-1) * I_VDDR) / (2 * 1000000 * 1000000 * F * V_cyto) + J_leak + (-1) * J_PMCA)
- d(d_Ltype)/dt = (d_inf_Ltype - d_Ltype) / tau_d_Ltype
- d(f_Ltype)/dt = (f_inf_Ltype - f_Ltype) / tau_f_Ltype
- d(f_ca_Ltype)/dt = (f_ca_inf_Ltype - f_ca_Ltype) / tau_f_ca_Ltype
- d(d_VDDR)/dt = (d_inf_VDDR - d_VDDR) / tau_d_VDDR
- d(f_VDDR)/dt = (f_inf_VDDR - f_VDDR) / tau_f_VDDR
- d(d_CaCl)/dt = (d_inf_CaCl - d_CaCl) / tau_d_CaCl
- d(d_ERG)/dt = (d_inf_ERG - d_ERG) / tau_d_ERG
- d(d_kv11)/dt = (d_inf_kv11 - d_kv11) / tau_d_kv11
- d(f_kv11)/dt = (f_inf_kv11 - f_kv11) / tau_f_kv11
- d(d_Na)/dt = (d_inf_Na - d_Na) / tau_d_Na
- d(f_Na)/dt = (f_inf_Na - f_Na) / tau_f_Na
- d(d_NSCC)/dt = (d_inf_NSCC - d_NSCC) / tau_d_NSCC
- d(NADH_m)/dt = J_red - J_o
- d(ADP_m)/dt = J_ANT + (-1) * J_pTCA + (-1) * J_pF1
- d(ADP_i)/dt = (-1) * J_ANT * V_MITO / V_cyto + J_hyd + (-1) * J_pGly
- d(Ca_PU)/dt = fc * ((J_NaCa - J_uni) * V_MITO / V_PU + (J_ERout - J_SERCA) * V_ER / V_PU + (-1) * J_leak * V_cyto / V_PU)
- d(Ca_m)/dt = fm * (J_uni - J_NaCa)
- d(Ca_ER)/dt = fe * (J_SERCA - J_ERout)
- d(deltaPsi)/dt = (-1) * F * V_MITO * 1000000 * 1 / Cmito * (J_Hleak + (-1) * J_Hres + J_ANT + J_HF1 + 2 * J_uni)
- d(h)/dt = 1 * (d_INH - h * (Ca_PU + d_INH)) / tauh
- FoRT = F / (R * T)
- RToF = R * T / F
- T_correction_Ca = Q10Ca^((T - T_exp) / 10)
- T_correction_K = Q10K^((T - T_exp) / 10)
- T_correction_Na = Q10Na^((T - T_exp) / 10)
- T_correction_BK = 1.1 * (T - T_exp)
- V_cyto = Vol * P_cyto
- d_inf_Ltype = 1 / (1 + exp((Vm + 17) / (-4.3)))
- tau_d_Ltype = T_correction_Ca * 0.001
- f_inf_Ltype = 1 / (1 + exp((Vm + 43) / 8.9))
- tau_f_Ltype = T_correction_Ca * 0.086
- f_ca_inf_Ltype = 1 - 1 / (1 + exp((Ca_i - 0.0001 - 0.000214) / (-1.31e-05)))
- tau_f_ca_Ltype = T_correction_Ca * 0.002
- E_Ca_I_Ltype = 0.5 * RToF * ln(Ca_o / Ca_i)
- I_Ltype = G_max_Ltype * f_Ltype * d_Ltype * f_ca_Ltype * (Vm - E_Ca_I_Ltype)
- J_PMCA = J_max_PMCA * 1 / (1 + 0.000298 / Ca_i)
- d_inf_VDDR = 1 / (1 + exp((Vm + 26) / (-6)))
- tau_d_VDDR = T_correction_Ca * 0.006
- f_inf_VDDR = 1 / (1 + exp((Vm + 66) / 6))
- tau_f_VDDR = T_correction_Ca * 0.04
- E_Ca_I_VDDR = 0.5 * RToF * ln(Ca_o / Ca_i)
- I_VDDR = G_max_VDDR * f_VDDR * d_VDDR * (Vm - E_Ca_I_VDDR)
- d_inf_CaCl = 1 / (1 + (0.00014 / Ca_i)^3)
- E_Cl = RToF * ln(Cl_i / Cl_o)
- I_CaCl = G_max_CaCl * d_CaCl * (Vm - E_Cl)
- d_BK = 1 / (1 + exp(Vm / (-17) - 2 * ln(Ca_i / 0.001)))
- E_K_I_BK = RToF * ln(K_o / K_i)
- I_BK = (G_max_BK + T_correction_BK) * d_BK * (Vm - E_K_I_BK)
- E_K_I_bk = RToF * ln(K_o / K_i)
- I_bk = G_max_bk * (Vm - E_K_I_bk)
- d_inf_ERG = 0.2 + 0.8 / (1 + exp((Vm + 20) / (-1.8)))
- tau_d_ERG = T_correction_K * 0.003
- E_K_I_ERG = RToF * ln(K_o / K_i)
- I_ERG = G_max_ERG * d_ERG * (Vm - E_K_I_ERG)
- d_inf_kv11 = 1 / (1 + exp((Vm + 25) / (-7.7)))
- tau_d_kv11 = T_correction_K * 0.005
- f_inf_kv11 = 0.5 + 0.5 / (1 + exp((Vm + 44.8) / 4.4))
- tau_f_kv11 = T_correction_K * 0.005
- E_K_I_kv11 = RToF * ln(K_o / K_i)
- I_kv11 = G_max_kv11 * f_kv11 * d_kv11 * (Vm - E_K_I_kv11)
- d_inf_Na = 1 / (1 + exp((Vm + 47) / (-4.8)))
- tau_d_Na = T_correction_Na * 0.003
- f_inf_Na = 1 / (1 + exp((Vm + 78) / 7))
- tau_f_Na = T_correction_Na * 0.0016
- E_Na = RToF * ln(Na_o / Na_i)
- I_Na = G_max_Na * f_Na * d_Na * (Vm - E_Na)
- d_inf_NSCC = 1 / (1 + (7.45e-05 / Ca_PU)^(-85))
- E_NSCC = RToF * ln((K_o + Na_o * NaPerm_o_Kperm) / (K_i + Na_i * NaPerm_o_Kperm))
- I_NSCC = G_max_NSCC * d_NSCC * (Vm - E_NSCC)
- V_MITO = Vol * P_mito
- V_PU = Vol * P_PU
- V_ER = Vol * P_ER
- J_ERout = (Jmax_IP3 * (IP3 / (IP3 + d_IP3))^3 * (Ca_PU / (Ca_PU + d_ACT))^3 * h^3 + J_ERleak) * (Ca_ER - Ca_PU)
- J_SERCA = Jmax_serca * Ca_PU^2 / (k_serca^2 + Ca_PU^2)
- MWC = conc * Ca_PU / K_trans * (1 + Ca_PU / K_trans)^3 / ((1 + Ca_PU / K_trans)^4 + L / (1 + Ca_PU / K_act)^na)
- J_uni = Jmax_uni * (MWC - Ca_m * exp((-2) * FoRT * (deltaPsi - deltaPsi_star))) * 2 * FoRT * (deltaPsi - deltaPsi_star) / (1 - exp((-2) * FoRT * (deltaPsi - deltaPsi_star)))
- J_NaCa = Jmax_NaCa * exp(b * FoRT * (deltaPsi - deltaPsi_star)) / ((1 + (K_Na / Na_i)^n) * (1 + K_Ca / Ca_m))
- J_leak = J_max_leak * (Ca_PU - Ca_i)
- A_res = RToF * ln(K_res * sqrt(NADH_m) / sqrt(NAD_m))
- J_o = rho_res * 0.5 * ((ra * 10^(6 * deltapH) + rc1 * exp(6 * deltaPsi_B * FoRT)) * exp(A_res * FoRT) + (-1) * ra * exp(g * 6 * FoRT * deltaPsi) + rc2 * exp(FoRT * A_res) * exp(FoRT * deltaPsi * 6 * g)) / ((1 + r1 * exp(FoRT * A_res)) * exp(FoRT * deltaPsi_B * 6) + (r2 + r3 * exp(FoRT * A_res)) * exp(FoRT * deltaPsi * g * 6))
- J_Hres = rho_res * 3.966 * (ra * 10^(6 * deltapH) * exp(FoRT * A_res) + rb * 10^(6 * deltapH) + (-1) * (ra + rb) * exp(g * FoRT * deltaPsi * 6)) / ((1 + r1 * exp(FoRT * A_res)) * exp(6 * FoRT * deltaPsi_B) + (r2 + r3 * exp(FoRT * A_res)) * exp(g * 6 * FoRT * deltaPsi))
- J_glyTotal = beta_max * (1 + beta1 * Glc) * beta2 * Glc * ATP_i / (1 + beta3 * ATP_i + (1 + beta4 * ATP_i) * beta5 * Glc + (1 + beta6 * ATP_i) * beta7 * Glc)
- f_PDHa = 1 / (1 + u2 * (1 + u1 / (1 + Ca_m / KCa_PDH)^2))
- J_red = J_red_basal + 6.3944 * f_PDHa * J_glyTotal
- J_pTCA = J_red_basal / 3 + 0.84 * f_PDHa * J_glyTotal
- A_F1 = RToF * ln(K_F1 * ATP_m / (ADP_mfree * Pi_m))
- J_pF1 = rho_F1 * (-1) * ((pa * 10^(3 * deltapH) + pc1 * exp(3 * FoRT * deltaPsi_B)) * exp(FoRT * A_F1) + (-1) * pa * exp(3 * FoRT * deltaPsi) + pc2 * exp(FoRT * A_F1) * exp(3 * FoRT * deltaPsi)) / ((1 + p1 * exp(FoRT * A_F1)) * exp(3 * FoRT * deltaPsi_B) + (p2 + p3 * exp(FoRT * A_F1)) * exp(3 * FoRT * deltaPsi))
- J_HF1 = (-1) * rho_F1 * 3 * (pa * 10^(3 * deltapH) * exp(FoRT * A_F1) + pb * 10^(3 * deltapH) + (-1) * (pa + pb) * exp(3 * FoRT * deltaPsi)) / ((1 + p1 * exp(FoRT * A_F1)) * exp(3 * FoRT * deltaPsi_B) + (p2 + p3 * exp(FoRT * A_F1)) * exp(3 * FoRT * deltaPsi))
- J_ANT = Jmax_ANT * (1 - ATP4_i * ADP3_m / (ADP3_i * ATP4_m) * exp((-1) * FoRT * deltaPsi)) / ((1 + ATP4_i / ADP3_i * exp((-1) * frac * FoRT * deltaPsi)) * (1 + ADP3_m / ATP4_m))
- PMF = deltaPsi - 2.303 * RToF * deltapH
- J_Hleak = g_H * PMF
- J_pGly = 0.15 * J_glyTotal
- J_hydSS = J_hyd_max / (1 + (K_Glc / Glc)^nhyd)
- J_hyd = K_hyd * ATP_i + J_hydSS
- NAD_m = total_NAD_m - NADH_m
- ATP_m = total_ANP_m - ADP_m
- ADP_mfree = 0.8 * ADP_m
- ADP3_m = 0.45 * ADP_mfree
- ATP4_m = 0.05 * ATP_m
- ATP_i = total_ANP_i - ADP_i
- ADP_ifree = 0.3 * ADP_i
- ADP3_i = 0.45 * ADP_ifree
- MgADP_i = 0.55 * ADP_ifree
- ATP4_i = 0.05 * ATP_i

Parameters
time_Time (time) time units; T = 310 Temperature units; T_exp = 297 Temperature units; F = 96.4846 F units; R = 8.3144 R units; Q10Ca = 2.1; Q10K = 1.5; Q10Na = 2.45; Ca_o = 2.5 millimolar; Na_o = 137 millimolar; K_o = 7 millimolar; Cl_o = 134 millimolar
Cm = 0.025 capacitance units; Vol = 1e-12 volume units; P_cyto = 0.7; fc = 0.01; Vm = -67 voltage units; Ca_i = 9.93087e-06 millimolar; Na_i = 30 millimolar; K_i = 120 millimolar; Cl_i = 88 millimolar; d_Ltype = 0; f_Ltype = 1; f_ca_Ltype = 1
G_max_Ltype = 2 conductance units; J_max_PMCA = 0.088464 millimolar per second; d_VDDR = 0; f_VDDR = 1; G_max_VDDR = 3 conductance units; tau_d_CaCl = 0.03 time units; d_CaCl = 0; G_max_CaCl = 10.1 conductance units; G_max_BK = 23 conductance units; G_max_bk = 0.15 conductance units; d_ERG = 0; G_max_ERG = 2.5 conductance units
d_kv11 = 0; f_kv11 = 1; G_max_kv11 = 6.3 conductance units; d_Na = 0; f_Na = 1; G_max_Na = 20 conductance units; tau_d_NSCC = 0.35 time units; d_NSCC = 0; G_max_NSCC = 12.15 conductance units; NaPerm_o_Kperm = 1.05608; P_PU = 0.001; P_mito = 0.12871
P_ER = 0.1; fe = 0.01; fm = 0.0003; Ca_PU = 9.02e-05 millimolar; Ca_m = 0.000136 millimolar; Ca_ER = 0.007299 millimolar; ADP_m = 2.60093 millimolar; ADP_i = 0.0077282 millimolar; NADH_m = 0.101476 millimolar; h = 0.9397; IP3 = 0.0006 millimolar; deltaPsi = 164 voltage units
deltapH = -0.4; Cmito = 0.006995 millifarads; K_res = 1.35e+18; r1 = 2.077e-18; r2 = 1.728e-09; r3 = 1.059e-26; ra = 6.394e-10 rate constants units; rb = 1.762e-13 rate constants units; rc1 = 2.656e-19 rate constants units; rc2 = 8.632e-27 rate constants units; deltaPsi_B = 50 voltage units; g = 0.85
K_F1 = 1.71e+09 millimolar; Pi_m = 20 millimolar; p1 = 1.346e-08; p2 = 7.739e-07; p3 = 6.65e-15; pa = 1.656e-05 rate constants units; pb = 3.373e-07 rate constants units; pc1 = 9.651e-14 rate constants units; pc2 = 4.845e-19 rate constants units; frac = 0.5; K_act = 0.00038 millimolar; na = 2.8
deltaPsi_star = 91 voltage units; K_Na = 9.4 millimolar; K_Ca = 0.003 millimolar; K_trans = 0.006 millimolar; L = 50; b = 0.5; beta_max = 2.055 rate constants units; beta1 = 1.66 per millimolar; beta2 = 0.0249 per millimolar; beta3 = 4 per millimolar; beta4 = 2.83 per millimolar; beta5 = 1.3 per millimolar
beta6 = 2.66 per millimolar; beta7 = 0.16 per millimolar; KCa_PDH = 5e-05 millimolar; u1 = 15; u2 = 1.1; n = 2; K_Glc = 8.7 millimolar; nhyd = 2.7; K_hyd = 0.05125 rate constants units; J_ERleak = 1.66667 rate constants units; Jmax_IP3 = 50000 rate constants units; d_IP3 = 0.00025 millimolar
d_ACT = 0.001 millimolar; d_INH = 0.0014 millimolar; tauh = 4 time units; Jmax_serca = 1.8333 millimolar per second; k_serca = 0.00042 millimolar; conc = 0.001 millimolar; Jmax_uni = 5000 rate constants units; Jmax_NaCa = 0.05 millimolar per second; J_max_leak = 0.01 rate constants units; rho_res = 0.4 millimolar; rho_F1 = 0.7 millimolar; g_H = 0.0033333 millimolar per second per millivolt
J_red_basal = 0.3333 millimolar per second; Jmax_ANT = 15 millimolar per second; J_hyd_max = 0.037625 millimolar per second; Glc = 1 millimolar; total_NAD_m = 8 millimolar; total_ANP_m = 12 millimolar; total_ANP_i = 2 millimolar

This is Corrias2008_GastricSlowWaveActivity (BioModels MODEL0913095435).

Publication: PMID 18276830

This a model from the article:
Quantitative cellular description of gastric slow wave activity.
Corrias A, Buist ML. Am J Physiol Gastrointest Liver Physiol 2008 Apr;294(4):G989-95 18276830 ,
Abstract:
Interstitial cells of Cajal (ICC) are responsible for the spontaneous and omnipresent electrical activity in the stomach. A quantitative description of the intracellular processes whose coordinated activity is believed to generate electrical slow waves has been developed and is presented here. In line with recent experimental evidence, the model describes how the interplay between the mitochondria and the endoplasmic reticulum in cycling intracellular Ca(2+) provides the primary regulatory signal for the initiation of the slow wave. The major ion channels that have been identified as influencing slow wave activity have been modeled according to data obtained from isolated ICC. The model has been validated by comparing the simulated profile of the slow waves with experimental recordings and shows good correspondence in terms of frequency, amplitude, and shape in both control and pharmacologically altered conditions.
This model was taken from the CellML repository and automatically converted to SBML.
The original model was: Corrias A, Buist ML. (2008) - version02
The original CellML model was created by:
Corrias, Alberto,
National University of Singapore
Division of BioEngineering